Possible Homo sapiens genes, matched automatically to the figure's text: CASP6, CASP10, BAX, CASP9, CASP5, BCL2, CASP8, CASP1, CASP2, CASP3, CASP12, CASP14, CASP4, CASP7

Caption: The core apoptotic machinery. The core apoptotic machinery comprises the caspases, members of the Bcl-2 family, and Apaf-1. Caspase 3 and other effector caspases carry out the process of cellular destruction that accompanies apoptotic signals. Effector caspases are cleaved and activated by initiator caspases, such as caspases 8 and 9. Caspase 8 is a target of activation by death signaling pathways. Bcl-2 family members regulate both mitochondrial damage and caspase activation. Certain antiapoptotic proteins can directly inhibit caspase 9 activation by Apaf-1, and in turn are antagonized by proapoptotic Bcl-2 family members such as tBid. The cleavage of Bid to tBid by caspase 8 and the inhibition of caspase 9 by Bcl-2 family members are examples of interconnections between the caspase pathway and the mitochondrial pathway of apoptosis.
Paper: Apoptosis and cancer drug targeting. William R. Sellers, et al. J Clin Invest. 1999 Dec 15;104(12):1655-1661. PMC409892, F1
Pathway figure: The core apoptotic machinery
